Pathway figure: Transcriptional profiles of eight biosynthesis genes involved in FO and CA pathway in AMHRCs treated with chitosan (100 mg/L) from 6 to 96 h
Paper: Chitosan promoting formononetin and calycosin accumulation in Astragalus membranaceus hairy root cultures via mitogen-activated protein kinase signaling cascades. Qing-Yan Gai, et al. Sci Rep. 2019;9:10367. PMC6637237, F6

Caption: Transcriptional profiles of eight biosynthesis genes involved in FO and CA pathway in AMHRCs treated with chitosan (100 mg/L) from 6 to 96 h. Results sharing different lowercase letters indicate significant differences (P < 0.05) between diverse groups of data.
